A compound

Properties
* Formula: C3H8
* Exact mass: 44.0626
* Mol weight: 44.10

Reactions
* this compound + NADH + H+ + Oxygen <=> Propan-2-ol + NAD+ + H2O (R10702, EC 1.14.13.227)

Pathways
* Butanoate metabolism (map00650)
* Metabolic pathways (map01100)

This compound is Propane.
KEGG compound C20783

Comment
* Same as: D05625

Cross-references
* CAS: 74-98-6
* PubChem: 254741250
* PDB-CCD: TME[PDBj]
